# SF3b complex
Organism: Saccharomyces cerevisiae S288C
Source: CYC2008 curated catalogue

Subunits:
- CUS1
- HSH155
- HSH49
- RDS3
- RSE1
- YSF3

Method: Affinity Capture-MS
References: PMID 15565172